FCGR3A (Fc gamma receptor IIIa)
Homo sapiens, iPTMnet

Substrates (phosphorylation sites) (1):
- LCK (LCK proto-oncogene, Src family tyrosine kinase): Y394 (HPRD); PMID 15144186, 18578522, 8258691, 8405050, 8945479
